Relations of Homo sapiens ADCY4 in HumanCyc, through Pathway Commons
Pathway Commons derived these pairs by rule from the database's reactions. Any PMIDs belong to those reactions, and may not test the pair.

ADCY4 catalyses a step that follows the step catalysed by ATP5F1A [PMID 12110673]; ATP5F1B [PMID 12110673]; ATP5F1C [PMID 12110673]; ATP5F1D [PMID 12110673]; ATP5F1E [PMID 12110673]; ATP5MC1 [PMID 12110673]; ATP5MC2 [PMID 12110673]; ATP5MC3 [PMID 12110673]; ATP5ME [PMID 12110673]; ATP5MF [PMID 12110673]; ATP5MG [PMID 12110673]; ATP5PB [PMID 12110673]; ATP5PD [PMID 12110673]; ATP5PF [PMID 12110673]; ATP5PO [PMID 12110673]; ATP6V0A1 [PMID 9572882, 9916796, 10888887, 18157129, 18632794, 19113919]; ATP6V0B [PMID 9572882, 9916796, 10888887, 18157129, 18632794, 19113919]; ATP6V0C [PMID 9572882, 9916796, 10888887, 18157129, 18632794, 19113919]; ATP6V0D1 [PMID 9572882, 9916796, 10888887, 18157129, 18632794, 19113919]; ATP6V0E1 [PMID 9572882, 9916796, 10888887, 18157129, 18632794, 19113919]; ATP6V1A [PMID 9572882, 9916796, 10888887, 18157129, 18632794, 19113919]; ATP6V1B2 [PMID 9572882, 9916796, 10888887, 18157129, 18632794, 19113919]; ATP6V1C1 [PMID 9572882, 9916796, 10888887, 18157129, 18632794, 19113919]; ATP6V1D [PMID 9572882, 9916796, 10888887, 18157129, 18632794, 19113919]; ATP6V1E1 [PMID 9572882, 9916796, 10888887, 18157129, 18632794, 19113919].
ADCY4 catalyses a step that follows the step catalysed by ATP6V1F [PMID 9572882, 9916796, 10888887, 18157129, 18632794, 19113919]; ATP6V1G1 [PMID 9572882, 9916796, 10888887, 18157129, 18632794, 19113919]; ATP6V1H [PMID 9572882, 9916796, 10888887, 18157129, 18632794, 19113919]; ATPAF1 [PMID 12110673]; ATPAF2 [PMID 12110673]; MT-ATP6 [PMID 12110673]; MT-ATP8 [PMID 12110673]; NUDT10 [PMID 12121577]; NUDT11 [PMID 12121577]; NUDT5 [PMID 27257257]; PKLR [PMID 1427768, 1677768, 1896471, 2001286, 2040271, 2114169 and 40 more]; PKM [PMID 1427768, 1677768, 1854723, 1896471, 2001286, 2040271 and 41 more]; VDAC1; VDAC2; VDAC3; VPS9D1 [PMID 12110673].
ADCY4 controls consumption of ATP(4-) [PMID 1427768, 1677768, 2001286, 2114169, 3104109, 6328915 and 32 more].
ADCY4 controls production of 3',5'-cyclic AMP(1-) [PMID 1427768, 1677768, 2001286, 2114169, 3104109, 6328915 and 32 more].